Type: protein
Organism: Homo sapiens

Curated causal relations that act on it:
- MAPK1 (Mitogen-activated protein kinase 1) up-regulates [this protein] by phosphorylation at Thr18 (MTILQAPtPAPSTIP).
  Evidence (PMID 12356731; Homo sapiens): Upon phosphorylation by erks, iex-1 acquires the ability to inhibit cell death induced by various stimuli. In turn, iex-1 potentiates erk activation in response to various growth factors.
- HNRNPU (Heterogeneous nuclear ribonucleoprotein U) stabilizes [this protein] by post transcriptional regulation (indirect).
  Evidence (PMID 17174306): In the present study, we show that hnRNP-U specifically enhances the expression of tumor necrosis factor alpha mRNA by increasing its stability, possibly through binding to the 3' untranslated region. We also show that hnRNP-U enhances the expression of several other genes as well, including GADD45A, HEXIM1, HOXA2, [this protein], NHLH2, and ZFY, by binding to and stabilizing these mRNAs.
- MDM2 (E3 ubiquitin-protein ligase Mdm2) destabilizes [this protein] by ubiquitination.
  Evidence (PMID 26973248; Homo sapiens): FHL2 stimulates MDM2 mediated ubiquitination of [this protein] by forming a ternary complex. Scaffold protein FHL2 facilitates MDM2 mediated degradation of [this protein] to regulate proliferation of cervical cancer cells.

Regulated entity: IER3
Identifier: P46695
Protein name: Radiation-inducible immediate-early gene IEX-1